Pathway figure: A working model depicting the regulation of the EBF1/2-PIF3 module in the expression of CBF genes under different conditions
Paper: PIF3 is a negative regulator of the CBF pathway and freezing tolerance in Arabidopsis. Bochen Jiang, et al. Proc Natl Acad Sci U S A. 2017 Aug 8;114(32):E6695-E6702. PMC5559041, F7
Candidate Homo sapiens genes, from OCR of the figure and alias matching: ICE1, EBF1, EBF2, TNFSF14, TRNT1

Caption: A working model depicting the regulation of the EBF1/2-PIF3 module in the expression of CBF genes under different conditions. At a warm temperature (22 °C), PIF3 protein is degraded by EBF1/2 through the 26S proteasome pathway in the light, whereas EBF1/2 proteins are degraded and PIF3 protein is stabilized in darkness. Under cold stress (4 °C), EBF1/2 proteins are degraded regardless of the light conditions, which increases the protein stability of PIF3. PIF3 directly binds to the promoters of CBF genes and represses their expression. It was shown that CCA1, LHY, PIF4/7, and PRRs are involved in circadian- or photoperiod-mediated regulation of CBF genes. In response to cold stress, ICE1 and CAMTA3 (CM3) play key roles in activating CBF gene expression.
